EBAG9 (estrogen receptor binding site associated, antigen, 9)
Signalling relations curated in SPIKE. Organism: Homo sapiens.

Upstream: ESR1 activates (+) EBAG9 by transcription regulation [Watanabe 1998, PMID 9418891]